hh, hedgehog (Drosophila melanogaster)

Lipid-related gene in the LIPID MAPS Proteome Database (LMP009129). Gene ID 42737. UniProt Q02936.

Synonyms: anon-WO0134654.19; anon-WO0182946.19; bar; bar-3; bar3; CG4637; Dmel\CG4637; hg; Hh; HH; l(3)hh; l(3)neo56; l(3)neo57; Mir; Mrt
Alternate names: CG4637-PB; bar-on-3; hedgehog; hedghog; hh-PB; mirabile; moonrat
Map Location: 94E1-94E1
Function: Intercellular signal essential for a variety of patterning events during development. Establishes the anterior- posterior axis of the embryonic segments and patterns the larval imaginal disks. Binds to the patched (ptc) receptor, which functions in association with smoothened (smo), to activate the transcription of target genes wingless (wg), decapentaplegic (dpp) and ptc. In the absence of hh, ptc represses the constitutive signaling activity of smo through fused (fu).
Function: The hedgehog protein C-product, which mediates the autocatalytic activity, has no signaling activity.
Function: The hedgehog protein N-product constitutes the active species in both local and long-range signaling, whereas the C- terminal product has no signaling activity. It acts as a morphogen, and diffuses long distances despite its lipidation. Heparan sulfate proteoglycans of the extracellular matrix play an essential role in diffusion. Lipophorin is required for diffusion, probably by acting as vehicle for its movement, explaining how it can spread over long distances despite its lipidation.
Ptm: Cholesterol attachment plays an essential role in restricting the spatial distribution of hedgehog activity to the cell surface.
Ptm: N-terminal palmitoylation of the hedgehog N-product is required for the embryonic and larval patterning activities of the hedgehog signal. Rasp acts within the secretory pathway to catalyze the N-terminal palmitoylation of Hh. {ECO:0000269 PubMed:11486055}.
Ptm: The C-terminal domain displays autoproteolytic activity. Cleavage of the full-length hedgehog protein is followed by the covalent attachment of a cholesterol moiety to the C-terminus of the newly generated N-terminal fragment (N-product).
Similarity: Belongs to the hedgehog family. {ECO:0000305}.
Subcellular Location: Nucleus {ECO:0000269 PubMed:1280560}. Cytoplasm {ECO:0000269 PubMed:1280560}. Note=Nuclear up to embryonic stage 10 and then at stage 11 shifts to the cytoplasm. Also secreted in either cleaved or uncleaved form to mediate signaling to other cells.
Subcellular Location: Protein hedgehog C-product: Secreted, extracellular space. Note=The C-terminal peptide diffuses from the cell.
Subcellular Location: Protein hedgehog N-product: Cell membrane; Lipid-anchor; Extracellular side. Note=The N-terminal peptide remains associated with the cell surface.
Subunit: Interacts with shf. {ECO:0000269 PubMed:15691765}.
Tissue Specificity: In embryos, expression starts at stage 5 as a few stripes at the anterior and posterior ends, this expands to 17 stripes during stages 8-11. Expression is also seen in CNS and some PNS cells until stage 13-14, and in foregut, hindgut and salivary glands. In larvae, expression is seen in the posterior compartment of the wing imaginal disk. {ECO:0000269 PubMed:1280560, ECO:0000269 PubMed:1340474, ECO:0000269 PubMed:1394430, ECO:0000269 PubMed:8166882}.
KEGG pathways: Hedgehog signaling pathway
Reactome pathways: Class B/2 (Secretin family receptors); Release of Hh-Np from the secreting cell
GO function: morphogen activity (TAS); patched binding (NAS); peptidase activity (IEA); smoothened binding (NAS)
GO process: analia development (TAS); anterior commissure morphogenesis (IMP); anterior head segmentation (TAS); anterior/posterior axis specification, embryo (NAS); anterior/posterior lineage restriction, imaginal disc (TAS); cell-cell signaling involved in cell fate commitment (IMP); compartment pattern specification (TAS); compound eye morphogenesis (TAS); compound eye photoreceptor cell differentiation (TAS); cytoneme assembly (IMP); developmental pigmentation (TAS); ectoderm development (NAS); embryonic pattern specification (IEP); epidermis development (TAS); epithelial cell migration, open tracheal system (IMP); eye morphogenesis (IMP); foregut morphogenesis (TAS); genital disc anterior/posterior pattern formation (IEP); genital disc development (IMP); germ cell attraction (TAS); germ cell migration (IMP); germ-line stem cell division (TAS); glial cell migration (IMP); gonadal mesoderm development (IMP); growth (NAS); heart development (NAS); heart formation (IMP); hindgut morphogenesis (IMP); imaginal disc-derived wing vein specification (TAS); imaginal disc growth (TAS); imaginal disc pattern formation (NAS); intein-mediated protein splicing (IEA); labial disc development (IMP); leg disc morphogenesis (TAS); mesoderm development (NAS); morphogenesis of larval imaginal disc epithelium (IMP); negative regulation of protein ubiquitination (IDA); negative regulation of proteolysis (IMP); open tracheal system development (TAS); ovarian follicle cell development (TAS); ovarian follicle cell stalk formation (TAS); pole cell migration (IGI); positive regulation of fibroblast growth factor receptor signaling pathway (IMP); positive regulation of hh target transcription factor activity (IGI); positive regulation of smoothened signaling pathway (TAS); positive regulation of transcription factor import into nucleus (IMP); posterior head segmentation (TAS); progression of morphogenetic furrow involved in compound eye morphogenesis (IMP); protein autoprocessing (IDA); R8 cell fate specification (NAS); regulation of cell proliferation (NAS); regulation of epithelial cell migration, open tracheal system (IMP); regulation of mitotic cell cycle (IMP); regulation of organ growth (TAS); regulation of protein import into nucleus (IMP); regulation of transcription from RNA polymerase II promoter (TAS); segment polarity determination (IEP); smoothened signaling pathway (IGI); somatic stem cell division (TAS); spiracle morphogenesis, open tracheal system (IMP); trunk segmentation (TAS); ventral midline development (IMP); wing disc anterior/posterior pattern formation (TAS); wing disc proximal/distal pattern formation (TAS)
GO component: cytoplasm (IDA); cytoplasmic membrane-bounded vesicle (IDA); endocytic vesicle (IDA); endosome (IDA); extracellular region (NAS); extracellular space (IDA); nucleus (IDA); plasma membrane (NAS)
Domains: Hedgehog/Intein (Hint) domain; Hedgehog, N-terminal signalling domain; Hedgehog protein; Hedgehog protein, Hint domain; Hedgehog signalling/DD-peptidase zinc-binding domain; Hint domain C-terminal; Hint domain N-terminal; Intein splice site